Organism: Encephalitozoon cuniculi (strain GB-M1) (Microsporidian parasite)

Member: Probable ubiquitin-conjugating enzyme E2 ECU01_1010, gene ECU01_1010, UniProt Q8SSK3, EC 2.3.2.23
  S-ubiquitinyl-[E1 ubiquitin-activating enzyme]-L-cysteine + [E2 ubiquitin-conjugating enzyme]-L-cysteine = [E1 ubiquitin-activating enzyme]-L-cysteine + S-ubiquitinyl-[E2 ubiquitin-conjugating enzyme]-L-cysteine.
  Function: Catalyzes the covalent attachment of ubiquitin to other proteins so as to signal them for selective protein degradation. Involved in the formation of multiubiquitin chains.
  Evidence for the pathway: by sequence model

Pathway: protein ubiquitination (protein modification) in Encephalitozoon cuniculi (strain GB-M1) (Microsporidian parasite).
